# Dicrocoeliasis
KEGG disease H02409
Category: Parasitic infectious disease

Dicrocoeliosis is a rare food-borne parasitic zoonosis caused by Dicrocoelium dendriticum, commonly known as the Lancet liver fluke. Human infection occurs by accidental ingestion of the second intermediate host.

Pathogens
- Dicrocoelium dendriticum

Classification
- Human diseases in ICD-11 classification > 01 Certain infectious or parasitic diseases > Parasitic diseases > Helminthiases > Diseases due to trematodes > 1F81  Dicrocoeliasis
- Genome-based classification of infectious diseases > Parasitic infections (animals) > Infections caused by nematodes

Comment
- Dicrocoelium dendriticum has a complex life cycle with two intermediate hosts: the land snail of the Helicella, Theba and Zebrina genera and ant mainly of the genus Formica.

Cross-references
- ICD-11: 1F81
- MeSH: D004011

References
- Jeandron A et al. Human infections with Dicrocoelium dendriticum in Kyrgyzstan: the tip of the iceberg? J Parasitol 97:1170-2 (2011) doi:10.1645/GE-2828.1
- Cabeza-Barrera I et al. Dicrocoelium dendriticum: an emerging spurious infection in a geographic area with a high level of immigration. Ann Trop Med Parasitol 105:403-6 (2011) doi:10.1179/1364859411Y.0000000029
- Schweiger F and Kuhn M. Dicrocoelium dendriticum infection in a patient with Crohn's disease. Can J Gastroenterol 22:571-3 (2008) doi:10.1155/2008/912791
